Ubiquitin carboxyl-terminal hydrolase 25 (gene USP25, UniProt Q9UHP3, HMDBP11589, locus 21q11.2); also called Deubiquitinating enzyme 25, USP on chromosome 21, Ubiquitin thiolesterase 25, Ubiquitin-specific-processing protease 25

Organism: Homo sapiens
Type: enzyme
EC: 3.4.19.12
Location: Nucleus; Isoform USP25m:Cytoplasm
General function: Involved in ubiquitin thiolesterase activity
Specific function: The muscle-specific isoform (USP25m) may have a role in the regulation of muscular differentiation and function
Domains: UCH (PF00443), UIM (PF02809)

Associated metabolites
Water

Gene Ontology
Function: ubiquitin thiolesterase activity; thiolester hydrolase activity; hydrolase activity; catalytic activity; hydrolase activity, acting on ester bonds
Process: modification-dependent macromolecule catabolic process; modification-dependent protein catabolic process; ubiquitin-dependent protein catabolic process; cellular macromolecule catabolic process; macromolecule catabolic process; catabolic process; metabolic process

References
PMID 14702039, PMID 15489334, PMID 17924679, PMID 16501887, PMID 19909739, PMID 11597335, PMID 10644437, PMID 10612803, PMID 18538659, PMID 19440361